Characterised fungal biosynthetic genes: arthripenoids (FunBGCs)

Organism: Nectria sp. Z14-w

Genes, in cluster order
- ntnF (AYO60866.1): UbiA-like prenyltransferase NtnF